MNXR181438: alcohol dehydrogenase [NAD(P)+]

Reaction: neoabietadienal + NADPH = eicosan-1-ol + NADP(+)
Not balanced or not checked.
Compounds:
- neoabietadienal (MNXM165010; metacycM:CPD-8711), C20H30O, charge 0, SMILES CC(C)=C1C=C2CCC3[C@](C)(CCC[C@@]3(C)C=O)[C@H]2CC1
- NADPH (MNXM738702; chebi:57783), C21H26N7O17P3, charge -4, SMILES NC(=O)C1=CN([C@@H]2O[C@H](COP(=O)([O-])OP(=O)([O-])OC[C@H]3O[C@@H](N4C=NC5=C4N=CN=C5N)[C@H](OP(=O)([O-])[O-])[C@@H]3O)[C@@H](O)[C@H]2O)C=CC1
- eicosan-1-ol (MNXM32770; chebi:75627), C20H42O, charge 0, SMILES CCCCCCCCCCCCCCCCCCCCO
- NADP(+) (MNXM5; chebi:58349), C21H25N7O17P3, charge -3, SMILES NC(=O)C1=CC=C[N+]([C@@H]2O[C@H](COP(=O)([O-])OP(=O)([O-])OC[C@H]3O[C@@H](N4C=NC5=C4N=CN=C5N)[C@H](OP(=O)([O-])[O-])[C@@H]3O)[C@@H](O)[C@H]2O)=C1
EC numbers: 1.1.1.71 (alcohol dehydrogenase [NAD(P)(+)])

The same reaction in each source database:
- ModelSEED rxn36109 (alcohol dehydrogenase [NAD(P)+]; ALCOHOL-DEHYDROGENASE-NADP+-RXN.c.metaexp.CPD-7869_CPD-8711_NADP_NADPH; alcohol dehydrogenase [NAD(P)]; alcohol:NAD(P)+ oxidoreductase; aldehyde reductase (NADPH/NADH); retinal reductase): NADP + 1-eicosanol = NADPH + 11 H+ + neoabietadienal
